Oxidative phosphorylation in Canis lupus familiaris (Dog) (Canis familiaris)

Class: Energy metabolism

Member: Cytochrome c oxidase subunit 5A, mitochondrial, gene COX5A, UniProt P99501
  Location: Mitochondrion inner membrane; Peripheral membrane protein; Matrix side
  Function: Component of the cytochrome c oxidase, the last enzyme in the mitochondrial electron transport chain which drives oxidative phosphorylation. The respiratory chain contains 3 multisubunit complexes succinate dehydrogenase (complex II, CII), ubiquinol-cytochrome c oxidoreductase (cytochrome b-c1 complex, complex III, CIII) and cytochrome c oxidase (complex IV, CIV), that cooperate to transfer electrons derived from NADH and succinate to molecular oxygen, creating an electrochemical gradient over the inner membrane that drives transmembrane transport and the ATP synthase. Cytochrome c oxidase is the component of the respiratory chain that catalyzes the reduction of oxygen to water. Electrons originating from reduced cytochrome c in the intermembrane space (IMS) are transferred via the dinuclear copper A center (CU(A)) of subunit 2 and heme A of subunit 1 to the active site in subunit 1, a binuclear center (BNC) formed by heme A3 and copper B (CU(B)). The BNC reduces molecular oxygen to 2 water molecules using 4 electrons from cytochrome c in the IMS and 4 protons from the mitochondrial matrix.
  Evidence for the pathway: by similarity
Member: Cytochrome c oxidase subunit 6A1, mitochondrial, gene COX6A1, UniProt P61902
  Location: Mitochondrion inner membrane; Single-pass membrane protein
  Function: Component of the cytochrome c oxidase, the last enzyme in the mitochondrial electron transport chain which drives oxidative phosphorylation. The respiratory chain contains 3 multisubunit complexes succinate dehydrogenase (complex II, CII), ubiquinol-cytochrome c oxidoreductase (cytochrome b-c1 complex, complex III, CIII) and cytochrome c oxidase (complex IV, CIV), that cooperate to transfer electrons derived from NADH and succinate to molecular oxygen, creating an electrochemical gradient over the inner membrane that drives transmembrane transport and the ATP synthase. Cytochrome c oxidase is the component of the respiratory chain that catalyzes the reduction of oxygen to water. Electrons originating from reduced cytochrome c in the intermembrane space (IMS) are transferred via the dinuclear copper A center (CU(A)) of subunit 2 and heme A of subunit 1 to the active site in subunit 1, a binuclear center (BNC) formed by heme A3 and copper B (CU(B)). The BNC reduces molecular oxygen to 2 water molecules unsing 4 electrons from cytochrome c in the IMS and 4 protons from the mitochondrial matrix.
  Evidence for the pathway: by similarity
Member: Cytochrome c oxidase subunit 6A2, mitochondrial, gene COX6A2, UniProt P61900
  Location: Mitochondrion inner membrane; Single-pass membrane protein
  Function: Component of the cytochrome c oxidase, the last enzyme in the mitochondrial electron transport chain which drives oxidative phosphorylation. The respiratory chain contains 3 multisubunit complexes succinate dehydrogenase (complex II, CII), ubiquinol-cytochrome c oxidoreductase (cytochrome b-c1 complex, complex III, CIII) and cytochrome c oxidase (complex IV, CIV), that cooperate to transfer electrons derived from NADH and succinate to molecular oxygen, creating an electrochemical gradient over the inner membrane that drives transmembrane transport and the ATP synthase. Cytochrome c oxidase is the component of the respiratory chain that catalyzes the reduction of oxygen to water. Electrons originating from reduced cytochrome c in the intermembrane space (IMS) are transferred via the dinuclear copper A center (CU(A)) of subunit 2 and heme A of subunit 1 to the active site in subunit 1, a binuclear center (BNC) formed by heme A3 and copper B (CU(B)). The BNC reduces molecular oxygen to 2 water molecules unsing 4 electrons from cytochrome c in the IMS and 4 protons from the mitochondrial matrix. Plays a role in the assembly and stabilization of complex IV (By similarity).
  Evidence for the pathway: by similarity
Member: Cytochrome c oxidase subunit 7A1, mitochondrial, gene COX7A1, UniProt Q9TRZ8
  Location: Mitochondrion inner membrane; Single-pass membrane protein
  Function: Component of the mitochondrial respiratory complex IV (CIV, also named cytochrome c oxidase complex), the last enzyme in the mitochondrial electron transport chain which drives oxidative phosphorylation (By similarity). The CIV complex is the component of the respiratory chain that catalyzes the reduction of oxygen to water (By similarity). Acts as an assembly factor that specifically drives the homodimerization of CIV complexes, mediating the formation of mitochondrial respiratory supercomplexes (respirasomes) containing two CIV: supercomplxes with two molecules of CIV show improved activity (By similarity). Despite being highly expressed in brown adipose tissue, not required for thermogenesis (By similarity).
  Evidence for the pathway: by similarity
Member: Cytochrome c oxidase subunit 7A2, mitochondrial, gene COX7A2, UniProt Q9TR29
  Location: Mitochondrion inner membrane; Single-pass membrane protein
  Function: Component of the cytochrome c oxidase, the last enzyme in the mitochondrial electron transport chain which drives oxidative phosphorylation. The respiratory chain contains 3 multisubunit complexes succinate dehydrogenase (complex II, CII), ubiquinol-cytochrome c oxidoreductase (cytochrome b-c1 complex, complex III, CIII) and cytochrome c oxidase (complex IV, CIV), that cooperate to transfer electrons derived from NADH and succinate to molecular oxygen, creating an electrochemical gradient over the inner membrane that drives transmembrane transport and the ATP synthase. Cytochrome c oxidase is the component of the respiratory chain that catalyzes the reduction of oxygen to water. Electrons originating from reduced cytochrome c in the intermembrane space (IMS) are transferred via the dinuclear copper A center (CU(A)) of subunit 2 and heme A of subunit 1 to the active site in subunit 1, a binuclear center (BNC) formed by heme A3 and copper B (CU(B)). The BNC reduces molecular oxygen to 2 water molecules using 4 electrons from cytochrome c in the IMS and 4 protons from the mitochondrial matrix.
  Evidence for the pathway: by similarity
Member: Cytochrome c oxidase subunit 8A, mitochondrial, gene COX8A, UniProt P61905
  Location: Mitochondrion inner membrane; Single-pass membrane protein
  Function: Component of the cytochrome c oxidase, the last enzyme in the mitochondrial electron transport chain which drives oxidative phosphorylation. The respiratory chain contains 3 multisubunit complexes succinate dehydrogenase (complex II, CII), ubiquinol-cytochrome c oxidoreductase (cytochrome b-c1 complex, complex III, CIII) and cytochrome c oxidase (complex IV, CIV), that cooperate to transfer electrons derived from NADH and succinate to molecular oxygen, creating an electrochemical gradient over the inner membrane that drives transmembrane transport and the ATP synthase. Cytochrome c oxidase is the component of the respiratory chain that catalyzes the reduction of oxygen to water. Electrons originating from reduced cytochrome c in the intermembrane space (IMS) are transferred via the dinuclear copper A center (CU(A)) of subunit 2 and heme A of subunit 1 to the active site in subunit 1, a binuclear center (BNC) formed by heme A3 and copper B (CU(B)). The BNC reduces molecular oxygen to 2 water molecules using 4 electrons from cytochrome c in the IMS and 4 protons from the mitochondrial matrix.
  Evidence for the pathway: by similarity
Member: Cytochrome c oxidase subunit 8B, mitochondrial, gene COX8B, UniProt P61904
  Location: Mitochondrion inner membrane; Single-pass membrane protein
  Function: Component of the cytochrome c oxidase, the last enzyme in the mitochondrial electron transport chain which drives oxidative phosphorylation. The respiratory chain contains 3 multisubunit complexes succinate dehydrogenase (complex II, CII), ubiquinol-cytochrome c oxidoreductase (cytochrome b-c1 complex, complex III, CIII) and cytochrome c oxidase (complex IV, CIV), that cooperate to transfer electrons derived from NADH and succinate to molecular oxygen, creating an electrochemical gradient over the inner membrane that drives transmembrane transport and the ATP synthase. Cytochrome c oxidase is the component of the respiratory chain that catalyzes the reduction of oxygen to water. Electrons originating from reduced cytochrome c in the intermembrane space (IMS) are transferred via the dinuclear copper A center (CU(A)) of subunit 2 and heme A of subunit 1 to the active site in subunit 1, a binuclear center (BNC) formed by heme A3 and copper B (CU(B)). The BNC reduces molecular oxygen to 2 water molecules using 4 electrons from cytochrome c in the IMS and 4 protons from the mitochondrial matrix.
  Evidence for the pathway: by similarity
Member: Cytochrome c oxidase subunit 1, gene MT-CO1, UniProt Q9ZZ64, EC 7.1.1.9
  4 Fe(II)-[cytochrome c] + O2 + 8 H(+)(in) => 4 Fe(III)-[cytochrome c] + 2 H2O + 4 H(+)(out) [RHEA:11436]
  Cofactors: heme, Cu cation
  Location: Mitochondrion inner membrane; Multi-pass membrane protein
  Evidence for the pathway: by similarity
